luzindole
Rattus norvegicus, Comparative Toxicogenomics Database, MeSH C057154

Interactions in context:
- luzindole inhibits the reaction [Melatonin results in increased expression of GAST] (PMID 12074098)
- luzindole inhibits the reaction [Melatonin results in increased expression of MTNR1A protein] (PMID 28238930)
- luzindole inhibits the reaction [Melatonin results in increased expression of MTNR1B protein] (PMID 28238930)

Effects on cell and tissue processes:
- luzindole inhibits the reaction [Melatonin inhibits the reaction [Colforsin results in increased cAMP transport]], in Insulin-Secreting Cells, Cell Line, Tumor (PMID 12153439)
- luzindole inhibits the reaction [Melatonin inhibits the reaction [[Colforsin results in increased cAMP transport] which results in increased secretion of Cyclic AMP]], in Insulin-Secreting Cells, Cell Line, Tumor (PMID 12153439)
- luzindole inhibits the reaction [4-phenyl-2-propionamidotetraline results in decreased leukocyte tethering or rolling], in Leukocytes (PMID 11711054)
- luzindole inhibits the reaction [Melatonin results in decreased leukocyte tethering or rolling], in Leukocytes (PMID 11711054)
- luzindole inhibits the reaction [Melatonin inhibits the reaction [Methamphetamine results in decreased positive regulation of xenobiotic detoxification by transmembrane export across the plasma membrane]], in Brain, Microvessels, Endothelial Cells, Cells, Cultured (PMID 28223141)
